Reaction: ATP + Coenzyme A + Caffeate <-> Diphosphate + AMP + Caffeoyl-CoA (SABIO-RK)
Rhea Reaction: 36299
MetaCyc Reaction: RXN-1126

Arabidopsis thaliana: 4-coumarate---CoA ligase (EC 6.2.1.12), 4CL4 (Q9LU36). Source: The 4-coumarate:CoA ligase gene family in Arabidopsis thaliana comprises one rare, sinapate-activating and three commonly occurring isoenzymes (PMID 14769935).
  - Coenzyme A + Caffeate + ATP => Diphosphate + AMP + Caffeoyl-CoA; recombinant; Vmax/Km(Caffeate) 1.1 l g^-1 s^-1, specific enz. activity 0.000187 mol s^-1 g^-1, Km(Caffeate) 0.000186 M
Arabidopsis thaliana: 4-coumarate---CoA ligase (EC 6.2.1.12), 4CL2 (Q9S725). Source: Mutational analysis of 4-coumarate:CoA ligase identifies functionally important amino acids and verifies its close relationship to other adenylate-forming enzymes (PMID 10664468).
  - Coenzyme A + ATP + Caffeate => Diphosphate + AMP + Caffeoyl-CoA; rate law Michaelis-Menten; recombinant; pH 7.8, 22 °C; concentration(Caffeate) 5e-06 to 0.0008 M, concentration(ATP) 0.0055 M, concentration(Coenzyme A) 0.0003 M, concentration(unknown compound) 0.002 to 0.2 mg/ml, Vmax 0.000209 katal g^-1, Km(Caffeate) 2.4e-05 M
  - Caffeate + Coenzyme A + ATP => Caffeoyl-CoA + Diphosphate + AMP; rate law Michaelis-Menten; recombinant; pH 7.8, 22 °C; concentration(ATP) 0 to 0.0055 M, concentration(unknown compound) 0.002 to 0.2 mg/ml, concentration(Caffeate) 0.0002 M, Vmax 0.000209 katal g^-1, Km(ATP) 0.000163 M, concentration(Coenzyme A) 0.0003 M
  - Coenzyme A + ATP + Caffeate => Caffeoyl-CoA + AMP + Diphosphate
  - Coenzyme A + Caffeate + ATP => AMP + Caffeoyl-CoA + Diphosphate
  - ATP + Coenzyme A + Caffeate => Caffeoyl-CoA + Diphosphate + AMP
  - Coenzyme A + Caffeate + ATP => Caffeoyl-CoA + Diphosphate + AMP
  - Caffeate + Coenzyme A + ATP => Caffeoyl-CoA + Diphosphate + AMP
  - Coenzyme A + Caffeate + ATP => Diphosphate + AMP + Caffeoyl-CoA
  - Caffeate + ATP + Coenzyme A => Caffeoyl-CoA + AMP + Diphosphate
  - Caffeate + ATP + Coenzyme A => AMP + Diphosphate + Caffeoyl-CoA
  - Caffeate + ATP + Coenzyme A => Caffeoyl-CoA + Diphosphate + AMP
  - Caffeate + Coenzyme A + ATP => Diphosphate + Caffeoyl-CoA + AMP
Arabidopsis thaliana: 4-coumarate---CoA ligase (EC 6.2.1.12), 4CL2 (Q9S725). Source: 4-Coumarate:coenzyme A ligase has the catalytic capacity to synthesize and reuse various (di)adenosine polyphosphates (PMID 12644689).
  - Coenzyme A + ATP + Caffeate => Diphosphate + AMP + Caffeoyl-CoA; rate law Michaelis-Menten; recombinant; pH 7.8, 22 °C; concentration(unknown compound) 0.002 to 0.2 mg/ml, Km(Caffeate) 2.4e-05 ± 1.5e-06 M, Vmax 0.000158 ± 9e-06 katal g^-1, concentration(Caffeate) 5e-06 to 0.0008 M
  - Caffeate + ATP + Coenzyme A => Diphosphate + AMP + Caffeoyl-CoA
Arabidopsis thaliana: 4-coumarate---CoA ligase (EC 6.2.1.12), 4CL2 (Q9S725). Source: The substrate specificity-determining amino acid code of 4-coumarate:CoA ligase (PMID 12819348).
  - Caffeate + Coenzyme A + ATP => AMP + Caffeoyl-CoA + Diphosphate; rate law Michaelis-Menten; recombinant; pH 7.8, 30 °C; concentration(ATP) 5e-06 mol, concentration(unknown compound) 0.002 to 0.2 mg/ml, concentration(Coenzyme A) 3e-07 mol, Vmax 0.000236 ± 3e-05 katal g^-1, Km(Caffeate) 2.2e-05 ± 5e-06 M, specific enz. activity 0.000199 ± 3.2e-05 katal g^-1
  - ATP + Coenzyme A + Caffeate => AMP + Caffeoyl-CoA + Diphosphate
Petroselinum crispum: 4-coumarate---CoA ligase (EC 6.2.1.12). Source: 4-Coumarate:CoA ligase from cell suspension cultures of Petroselinum hortense Hoffm. Partial purification, substrate specificity, and further properties (PMID 921295).
  - Caffeate + Coenzyme A + ATP => Diphosphate + AMP + Caffeoyl-CoA; pH 7.8, 30 °C; Km(Caffeate) 2e-05 M, concentration(Coenzyme A) 0.0003 M, Vmax 1.7e-11 katal, concentration(ATP) 0.005 M, Vmax/Km(Caffeate) 8.5e-07 katal M^-1 , concentration(Caffeate) 0.0005 M